A KEGG ortholog group

Pathways
* Quorum sensing (map02024)

Functional classification
* KEGG Orthology (KO) > Brite Hierarchies > Protein families: genetic information processing > Transcription factors
* Transcription factors > Prokaryotic type > Helix-turn-helix > LuxR family

The ortholog described above: LuxR family transcriptional regulator, quorum-sensing system regulator ExpR
KEGG ortholog K19734
Symbol: expR

Cross-references
* COG: COG2771

References
* Riedel K et al. Identification and characterization of a GDSL esterase gene located proximal to the swr quorum-sensing system of Serratia liquefaciens MG1. Appl Environ Microbiol 69:3901-10 (2003) doi:10.1128/AEM.69.7.3901-3910.2003
